Lipolytic enzymes

Organism: Plasmodium falciparum 3D7
Source: Malaria Parasite Metabolic Pathways (MPMP)

Category: Biochemistry > Lipid metabolism

Proteins in the map:
- PF3D7_0924000: patatin-like phospholipase, putative
- PF3D7_0209100: patatin-like phospholipase 1; PNPLA1
- PF3D7_0218600: patatin-like phospholipase, putative
- PF3D7_0629300: phospholipase, putative phosphatidylcholine-sterol acyltransferase, putative
- PF3D7_0702200: lysophospholipase lpl20
- PF3D7_0709700: monoglyceride lipase
- PF3D7_0731800: alpha/beta hydrolase, putative gametocyte exported protein 8
- PF3D7_0630100: alpha/beta hydrolase, putative
- PF3D7_1458300: alpha/beta hydrolase, putative
- PF3D7_0814400
- PF3D7_0936700: lysophospholipase, putative
- PF3D7_0937200: lysophospholipase, putative
- PF3D7_1001400: exported lipase 1
- PF3D7_1001600: exported lipase 2
- PF3D7_1013500: phosphoinositide-specific phospholipase C
- PF3D7_1038900: esterase, putative
- PF3D7_1126600: steryl ester hydrolase, putative
- PF3D7_1238600: sphingomyelin phosphodiesterase
- PF3D7_1252600
- PF3D7_1358000: patatin-like phospholipase, putative
- PF3D7_1401500: esterase, putative
- PF3D7_1476700: lysophospholipase lpl1, lpl1
- PF3D7_1476800: lysophospholipase, putative
